L-histidine degradation into L-glutamate in Streptococcus pyogenes serotype M49 (strain NZ131)

Class: Amino-acid degradation

Sub-pathway: N-formimidoyl-L-glutamate from L-histidine
Step 1 of 3: Histidine ammonia-lyase, gene hutH (Spy49_1730), UniProt B5XIY2, EC 4.3.1.3
  L-histidine = trans-urocanate + NH4(+) [RHEA:21232]
  Location: Cytoplasm
  Evidence for the pathway: by sequence model
Step 3 of 3: Imidazolonepropionase, gene hutI (Spy49_1723c), UniProt B5XIX5, EC 3.5.2.7
  4-imidazolone-5-propanoate + H2O = N-formimidoyl-L-glutamate [RHEA:23660]
  Cofactors: Zn(2+), Fe(3+)
  Location: Cytoplasm
  Evidence for the pathway: by sequence model

Sub-pathway: L-glutamate from N-formimidoyl-L-glutamate (hydrolase route)
Step 1 of 1: Formimidoylglutamase, gene hutG (Spy49_1731), UniProt B5XIY3, EC 3.5.3.8
  N-formimidoyl-L-glutamate + H2O = formamide + L-glutamate [RHEA:22492]
  Cofactors: Mn(2+)
  Function: Catalyzes the conversion of N-formimidoyl-L-glutamate to L-glutamate and formamide.
  Evidence for the pathway: by sequence model
